Organism: Drosophila melanogaster

Components:
dor (Vacuolar protein sorting-associated protein 18 homolog, UniProt Q24314)
Vps16A (Vacuolar protein sorting-associated protein 16 homolog, UniProt Q9VHG1)
Vps8 (Vacuolar protein sorting-associated protein 8 homolog, UniProt Q9VRX2)
car (Vacuolar protein sorting-associated protein 33A, UniProt Q9Y1I2)

Evidence: physical interaction evidence used in manual assertion (ECO:0000353); intact:EBI-50434097
References: PMID 27253064

Complex: CORVET tethering complex
Complex Portal accession: CPX-8877
Also called: miniCORVET complex; Class C core endosome vacuole tethering complex

Multisubunit tethering complex involved in early endosomal fusions by cross-linking two membranes, and facilitating the formation of a SNARE complex during fusion. Interacts with Rab GTPase RAB5 (Q9V3I2).

Gene Ontology: CORVET complex (GO:0033263); endosomal vesicle fusion (GO:0034058); regulation of SNARE complex assembly (GO:0035542)